# myosin heavy chain 9
Class: enzyme
Family: Myosin heavy chains, class II (MYH)
Genes: human MYH9; mouse Myh9; rat Myh9

Ligands:
1. ginsenoside Ra1 (inhibitor, inhibition; pKd 6.7; human)